isonitrile lipopeptide synthase
EC 2.3.1.329
Class: Transferases > Acyltransferases > Transferring groups other than aminoacyl groups
Systematic name: (3R)-3-isocyano-fatty acyl-[acyl-carrier protein]:L-lysyl-[L-lysyl-carrier protein] (3R)-3-isocyano-fatty acyltransferase (hydrolysing)
Also called: scoA (gene name); mmaA (gene name)

## Reaction
* 2 (3R)-3-isocyanobutanoyl-[acyl-carrier protein] + L-lysyl-[L-lysyl-carrier protein] + 2 NADPH = (3R)-N-[(2S)-1-hydroxy-6-[(3R)-3-isocyanobutanamido]hexan-2-yl]-3-isocyanobutanamide + [L-lysyl-carrier protein] + 2 [acyl-carrier protein] + 2 NADP+

## Reactions in KEGG
* 2 (3R)-3-Isocyanobutanoyl-[acyl-carrier protein] + L-Lysyl-[L-lysyl-carrier protein] + 2 NADPH <=> (3R)-N-[(2S)-1-Hydroxy-6-[(3R)-3-isocyanobutanamido]hexan-2-yl]-3-isocyanobutanamide + [L-Lysyl-carrier protein] + 2 Acyl-carrier protein + 2 NADP+ (R13508)

## Substrates
* (3R)-3-isocyanobutanoyl-[acyl-carrier protein]; L-lysyl-[L-lysyl-carrier protein]; NADPH

## Products
* (3R)-N-[(2S)-1-hydroxy-6-[(3R)-3-isocyanobutanamido]hexan-2-yl]-3-isocyanobutanamide; [L-lysyl-carrier protein]; [acyl-carrier protein]; NADP+

## Comment
* The enzyme, found in some actinobacterial species, is a non-ribosomal peptide synthase (NRPS). Adenylation and thiolation domains of the enzyme activate a lysine residue and load it on the enzyme (this activity is described separately as EC 6.2.1.77, L-lysine---[L-lysyl-carrier protein] ligase). A condensation domain catalyses the condensation of two isonitrile-containing moieties to both amino groups of the lysine, a rare activity in non-ribosomal peptide biosynthesis. A reductase domain catalyses a four-electron reduction, releasing the product from the NRPS with a terminal alcohol group.

## Orthologs
* isonitrile lipopeptide synthase (mmaA, K28320)
* isonitrile lipopeptide synthase / L-lysine---[L-lysyl-carrier protein] ligase (scoA, K28321)

## History
* EC 2.3.1.329 created 2025

## References
* Chhabra A et al. Nonprocessive [2 + 2]e- off-loading reductase domains from mycobacterial nonribosomal peptide synthetases. Proc Natl Acad Sci U S A 109:5681-6 (2012) PMID:22451903
* Harris NC et al. Biosynthesis of isonitrile lipopeptides by conserved nonribosomal peptide synthetase gene clusters in Actinobacteria. Proc Natl Acad Sci U S A 114:7025-7030 (2017) PMID:28634299
